Relations between molecules in a Homo sapiens pathway from PathBank.
The pairs below are inferred automatically from reactions and complexes. Any citations are for those, not for the pair itself.

AGL catalyses a step that precedes the step catalysed by GCK [PMID 1502186, 1545870, 1570017, 1871135, 2961257, 7150652 and 10 more]; HK2 [PMID 1871135, 2177945, 2961257, 7150652, 8325892, 8786021 and 7 more]; PYGL [PMID 2961257, 9536091].
Each of AMY1A, AMY1B, AMY1C catalyses a step that precedes the step catalysed by MGAM [PMID 385176, 890964, 2452973, 3143729, 3897250, 8368500 and 4 more].
GBE1 catalyses a step that precedes the step catalysed by PYGL.
GCK catalyses a step that precedes the step catalysed by GPI; PGM1 [PMID 1871135, 2533352, 4829444, 7150652, 7902568, 8325892 and 8 more].
GPI catalyses a step that precedes the step catalysed by PGM1 [PMID 2241164, 4829444, 7902568, 7989588, 8530082, 11371164 and 4 more].
GYS2 catalyses a step that precedes the step catalysed by AGL, GBE1.
HK2 catalyses a step that precedes the step catalysed by GPI [PMID 2241164, 8530082, 19064002]; PGM1 [PMID 1871135, 2177945, 2533352, 4829444, 7150652, 7902568 and 10 more].
MGAM catalyses a step that precedes the step catalysed by AMY1A, AMY1B, AMY1C [PMID 385176, 890964, 1560017, 3143729, 8528071]; GCK [PMID 4743896, 6814909, 8325892]; HK2 [PMID 2177945, 4743896, 6814909, 21177945].
PGM1 catalyses a step that precedes the step catalysed by GPI [PMID 2241164, 4829444, 8530082, 19064002]; PGM2L1 [PMID 2533352]; UGP2 [PMID 2533352, 4829444, 5348606, 5427280, 7902568, 8631325 and 1 more].
PYGL catalyses a step that precedes the step catalysed by AGL [PMID 2961257, 9536091]; GBE1; PGM1 [PMID 2533352, 3346228, 4829444, 9536091]; PGM2L1 [PMID 9536091]; UGP2 [PMID 2667896, 3346228, 5348606, 5427280, 8631325, 9119383 and 2 more].
SI catalyses a step that precedes the step catalysed by GCK [PMID 807575, 8325892]; HK2 [PMID 807575, 2177945, 21177945].
UGDH catalyses a step that precedes the step catalysed by UGT2B11 [PMID 1352209, 2249376, 8301571, 12433823, 14570768, 14680362].
UGP2 catalyses a step that precedes the step catalysed by GYS2 [PMID 5348606, 5427280, 8602861, 8631325, 8831078, 9119383 and 10 more]; UGDH [PMID 5348606, 5427280, 8631325, 9119383, 9296457, 9737970 and 1 more].
Isovalerylglucuronide is consumed under control of GUSB.
Glyceric acid 1,3-biphosphate is consumed under control of PGM2L1.
UDP-D-glucose is consumed under control of GYS2 [PMID 17478001]; PGM1, UGDH.
Each of water, NAD(+) is consumed under control of UGDH.
ATP is consumed under control of GCK.
UTP is consumed under control of UGP2.
D-glucopyranose 1-phosphate is consumed under control of PGM1, PGM2L1, UGP2.
beta-D-fructofuranose 6-phosphate is consumed under control of GPI.
UDP-alpha-D-glucuronic acid is consumed under control of UGT2B11.
alpha-D-glucose is consumed under control of GCK [PMID 1502186, 1545870, 1570017, 1871135, 7150652, 8325892 and 8 more]; MGAM.
sucrose is consumed under control of SI [PMID 807575, 1560017, 3143729, 3800897, 3897250, 16329100 and 1 more].
phosphate(3-) is consumed under control of PYGL.
glycogen is consumed under control of AMY1A, AMY1B, AMY1C, PYGL.
amylose is consumed under control of AGL, GBE1.
beta-D-fructofuranose is consumed under control of HK2.
dextrin is consumed under control of MGAM.
D-glucopyranose 6-phosphate is consumed under control of GPI; PGM1 [PMID 2533352].
alpha-D-glucosyl-(1->4)-alpha-D-mannose is consumed under control of AGL, MGAM.
Isovalerylglucuronide is used to produce alcohol, alpha-D-glucuronic acid.
Glyceric acid 1,3-biphosphate is used to produce 3-phosphoglyceric acid, alpha-D-glucose 1,6-bisphosphate.
UDP-D-glucose is used to produce D-glucopyranose 1-phosphate, NADH, UDP, UDP-alpha-D-glucuronic acid, amylose.
Each of water, NAD(+) is used to produce NADH, UDP-alpha-D-glucuronic acid.
ATP is used to produce ADP, D-glucopyranose 6-phosphate.
UTP is used to produce UDP-D-glucose, diphosphate(4-).
D-glucopyranose 1-phosphate is used to produce 3-phosphoglyceric acid, D-glucopyranose 6-phosphate, UDP-D-glucose, alpha-D-glucose 1,6-bisphosphate, diphosphate(4-).
beta-D-fructofuranose 6-phosphate is used to produce D-glucopyranose 6-phosphate.
UDP-alpha-D-glucuronic acid is used to produce Isovalerylglucuronide, UDP.
alpha-D-glucose is used to produce ADP, D-glucopyranose 6-phosphate, glycogen.
sucrose is used to produce alpha-D-glucose [PMID 807575, 3800897, 3897250]; beta-D-fructofuranose.
phosphate(3-) is used to produce D-glucopyranose 1-phosphate, amylose.
glycogen is used to produce D-glucopyranose 1-phosphate, amylose, dextrin.
amylose is used to produce alpha-D-glucose, glycogen.
beta-D-fructofuranose is used to produce beta-D-fructofuranose 6-phosphate.
Each of dextrin, alpha-D-glucosyl-(1->4)-alpha-D-mannose is used to produce alpha-D-glucose.
D-glucopyranose 6-phosphate is used to produce D-glucopyranose 1-phosphate, beta-D-fructofuranose 6-phosphate.
AGL controls production of alpha-D-glucose [PMID 2961257, 9691087]; glycogen.
Each of AMY1A, AMY1B, AMY1C controls production of dextrin.
GBE1 controls production of glycogen.
GCK controls production of ADP; D-glucopyranose 6-phosphate [PMID 8325892].
GPI controls production of D-glucopyranose 6-phosphate, beta-D-fructofuranose 6-phosphate.
GUSB controls production of alcohol, alpha-D-glucuronic acid.
GYS2 controls production of UDP, amylose.
HK2 controls production of beta-D-fructofuranose 6-phosphate.
MGAM controls production of alpha-D-glucose [PMID 3897250, 12547908]; glycogen.
PGM1 controls production of D-glucopyranose 1-phosphate; D-glucopyranose 6-phosphate [PMID 2533352].
PGM2L1 controls production of 3-phosphoglyceric acid; alpha-D-glucose 1,6-bisphosphate [PMID 17804405, 18927083].
PYGL controls production of D-glucopyranose 1-phosphate, amylose.
SI controls production of alpha-D-glucose [PMID 807575, 3800897, 3897250, 7906143, 9446624, 12547908 and 1 more]; beta-D-fructofuranose [PMID 807575].
UGDH controls production of NADH, UDP-alpha-D-glucuronic acid.
UGP2 controls production of UDP-D-glucose, diphosphate(4-).
UGT2B11 controls production of Isovalerylglucuronide; UDP [PMID 8687483, 16258079].
Each of Glyceric acid 1,3-biphosphate, UTP reacts with D-glucopyranose 1-phosphate.
UDP-D-glucose reacts with NAD(+), water.
water reacts with NAD(+).
ATP reacts with alpha-D-glucose.
phosphate(3-) reacts with glycogen.

Genes (18): AGL, AMY1A, AMY1B, AMY1C, GBE1, GCK, GPI, GUSB, GYS2, HK2, MGAM, PGM1, PGM2L1, PYGL, SI, UGDH, UGP2, UGT2B11
Small molecules (27): 3-phosphoglyceric acid; ADP; ATP; D-glucopyranose 1-phosphate; D-glucopyranose 6-phosphate; Glyceric acid 1,3-biphosphate; Isovalerylglucuronide; NAD(+); NADH; UDP; UDP-D-glucose; UDP-alpha-D-glucuronic acid; UTP; alcohol; alpha-D-glucose; alpha-D-glucose 1,6-bisphosphate; alpha-D-glucosyl-(1->4)-alpha-D-mannose; alpha-D-glucuronic acid; amylose; beta-D-fructofuranose; beta-D-fructofuranose 6-phosphate; dextrin; diphosphate(4-); glycogen; phosphate(3-); sucrose; water

Pathway: Glycogen Synthetase Deficiency